superpathway of sulfur amino acid biosynthesis ( Saccharomyces cerevisiae ) (PWY-821)

Organism: Pseudomonas aeruginosa PAO1
Source: PAMDB

Proteins
homoserine O-acetyltransferase (metX, PA0390); cystathionine beta-synthase methylcysteine synthase; beta-thionase; serine sulfhydrase (PA0399)

Metabolites
Hydrogen ion; Water; coenzyme A; Hydrogen sulfide; acetate; acetyl-CoA; L-Serine; L-Cysteine; 2-aminoprop-2-enoate; L-Homoserine; L-Homocysteine; (2Z)-2-aminobut-2-enoate; O-acetyl-L-homoserine; L-Cystathionine